Possible Homo sapiens genes, matched automatically to the figure's text: PRDM11, PRDM1, PGF, ERBB2, DKK1, CBX8, KPNA2

Caption: Dual and context-dependent roles of PRDM1 in solid tumors. This schematic summarizes the context-dependent regulatory roles of PRDM1 across representative solid tumors. In hepatocellular carcinoma (HCC), thyroid cancer, cervical intraepithelial neoplasia (CIN), pancreatic cancer, and breast cancer, PRDM1 is associated with tumor progression through regulation of immune evasion, hypoxia adaptation, metastasis, and epithelial-mesenchymal transition (EMT). In contrast, in colorectal cancer, lung cancer, melanoma, glioma, and bladder cancer, PRDM1 predominantly exerts tumor-suppressive effects by regulating cell proliferation, stemness, migration, metastasis, and oncogenic signaling pathways, including MYC, SOX10, Wnt/β-catenin, IL-33, and c-FOS. Collectively, PRDM1 exhibits dual and disease-specific functions in solid tumors, acting as either a tumor promoter or suppressor depending on the cellular and microenvironmental context
Paper: PRDM1-mediated epigenetic and transcriptional repression mechanisms: a key hub in immune differentiation, tumor progression, and inflammatory responses. Zongliang Xu, et al. Front Immunol. 2026 Jun 18;17(NA). PMC13325422, F5
Pathway figure: Dual and context-dependent roles of PRDM1 in solid tumors
